MNXR160370: Protochlorophyllide excitation (430nm photon)

Reaction: Excited protochlorophyllide [side 1] = Photon (420nm-440nm) [side 2] + Protochlorophyllide [side 1]
Not balanced or not checked. Transport between compartments.

The same reaction in each source database:
- BiGG PCHLDA430 (Protochlorophyllide excitation (430nm photon)): Excited protochlorophyllide [cytosol] = Protochlorophyllide [cytosol] + Photon (420nm-440nm) [extracellular]
